EC 1.1.1.390: sulfoquinovose 1-dehydrogenase (BRENDA)
Reaction: sulfoquinovose + NAD+ = 6-deoxy-6-sulfo-D-glucono-1,5-lactone + NADH + H+
Class: Oxidoreductases > Acting on the CH-OH group of donors > With NAD+ or NADP+ as acceptor
Synonyms: PpSQ1_00405, SQ dehydrogenase, SQ-dehydrogenase, SQD
MetaCyc pathways: sulfoquinovose degradation II

Protein:
- Pseudomonas putida, Pseudomonas putida SQ1 [Felux A.-K 2015a]
- PpSQ1_00405 (P0DOV5) (DSM 100120); Pseudomonas putida, Pseudomonas putida SQ1 [Felux A.-K 2015b]

Natural substrates and products:
- the enzyme shows no activity with D-glucose-6-phosphate; Pseudomonas putida, Pseudomonas putida SQ1 [Felux A.-K 2015a]
- sulfoquinovose + NAD+ -> 6-deoxy-6-sulfo-D-glucono-1,5-lactone + NADH + H+ (sulfoquinovose is 6-deoxy-6-sulfoglucose); Pseudomonas putida, Pseudomonas putida SQ1 [Felux A.-K 2015a]
- sulfoquinovose + NAD+ <=> 6-deoxy-6-sulfo-D-glucono-1,5-lactone + NADH + H+; Pseudomonas putida, Pseudomonas putida SQ1 [Felux A.-K 2015b]

Substrates and products:
- sulfoquinovose + NADP+ -> 6-deoxy-6-sulfo-D-glucono-1,5-lactone + NADH + H+ (when NADP+ is used as an electron acceptor, the enzyme activity is 4% of the activity with NAD+); Pseudomonas putida, Pseudomonas putida SQ1 [Felux A.-K 2015a]

Cofactors:
- NAD+ (dependent on); Pseudomonas putida [Felux A.-K 2015a]
- NADP+ (when NADP+ is used as an electron acceptor, the enzyme activity is 4% of the activity with NAD+); Pseudomonas putida [Felux A.-K 2015a]

KM:
- 0.5 mM for sulfoquinovose (with NAD+ as cosubstrate, in 50 mM Tris-HCl (pH 7.5), temperature not specified in the publication); Pseudomonas putida [Felux A.-K 2015a]
- 2.4 mM for sulfoquinovose (with NADP+ as cosubstrate, in 50 mM Tris-HCl (pH 7.5), temperature not specified in the publication); Pseudomonas putida [Felux A.-K 2015a]

kcat:
- 1.4 s-1 for sulfoquinovose (with NADP+ as cosubstrate, in 50 mM Tris-HCl (pH 7.5), temperature not specified in the publication); Pseudomonas putida [Felux A.-K 2015a]
- 33.8 s-1 for sulfoquinovose (with NAD+ as cosubstrate, in 50 mM Tris-HCl (pH 7.5), temperature not specified in the publication); Pseudomonas putida [Felux A.-K 2015a]

kcat/KM:
- 0.6 mM-1 s-1 for sulfoquinovose (with NADP+ as cosubstrate, in 50 mM Tris-HCl (pH 7.5), temperature not specified in the publication); Pseudomonas putida [Felux A.-K 2015a]
- 67.6 mM-1 s-1 for sulfoquinovose (with NAD+ as cosubstrate, in 50 mM Tris-HCl (pH 7.5), temperature not specified in the publication); Pseudomonas putida [Felux A.-K 2015a]

Function:
- metabolism (the enzyme is involved in the sulfoquinovose, SQ, degradation pathway, that is distinct from the entner-Doudoroff pathway and the pathway in Escherichia coli, the pathway operative in Puitida putida strain SQ1 represents a second, yet unknown bacterial degradation pathway for SQ, overview); Pseudomonas putida [Felux A.-K 2015b]
- physiological function (the enzyme is involved in the degradation of sugar sulfoquinovose, SQ, the polar headgroup of the plant sulfolipid sulfoquinovosyl diacylglycerol, which is present in the photosynthetic membranes of all higher plants, mosses, ferns and algae and most photosynthetic bacteria); Pseudomonas putida [Felux A.-K 2015b]

Source tissue:
- strain SQ1 shows the ability to utilize the plant sugar sulfoquinovose (6-deoxy-6-sulfoglucose) for growth; Pseudomonas putida [Felux A.-K 2015b]

Cloning:
- expressed in Escherichia coli; Pseudomonas putida [Felux A.-K 2015a]
- genomic analysis, DNA and amino acid sequence determination and analysis; Pseudomonas putida [Felux A.-K 2015b]

Purification:
- Ni-NTA column chromatography; Pseudomonas putida [Felux A.-K 2015a]

Names used:
- PpSQ1_00405; Pseudomonas putida [Felux A.-K 2015b]
- SQ dehydrogenase; Pseudomonas putida [Felux A.-K 2015a]
- SQ-dehydrogenase; Pseudomonas putida [Felux A.-K 2015b]
- SQD; Pseudomonas putida [Felux A.-K 2015b]

References:
[Felux A.-K 2015a] Felux A.-K, F.A.; Spiteller D, S.D.; Klebensberger J, K.J.; Schleheck D, S.D. Entner-Doudoroff pathway for sulfoquinovose degradation in Pseudomonas putida SQ1 (2015), Proc. Natl. Acad. Sci. USA, 112, E4298-E4305.
[Felux A.-K 2015b] Felux A.-K, F.A.; Franchini P, F.P.; Schleheck D, S.D. Permanent draft genome sequence of sulfoquinovose-degrading Pseudomonas putida strain SQ1 (2015), Stand. Genomic Sci., 10, 42-47 .